# telethonin
KEGG ortholog K19879
Symbol: TCAP

## Pathways
Cytoskeleton in muscle cells (map04820)

## Diseases
Hypertrophic cardiomyopathy (H00292)
Dilated cardiomyopathy (H00294)
Limb-girdle muscular dystrophy (H00593)

## Functional classification
KEGG Orthology (KO) > Brite Hierarchies > Protein families: genetic information processing > Membrane trafficking
KEGG Orthology (KO) > Brite Hierarchies > Protein families: signaling and cellular processes > Cytoskeleton proteins
Membrane trafficking > Others > Actin-binding proteins > Others
Cytoskeleton proteins > Eukaryotic cytoskeleton proteins > Actin filaments / Microfilaments > Actin-binding proteins > Others

## Genes in model organisms
Homo sapiens (human): TCAP
Mus musculus (house mouse): Tcap
Rattus norvegicus (rat): Tcap
Danio rerio (zebrafish): zmp:0000000930, tcap

## Cross-references
GO: 0008307 0031432

## References
Faulkner G et al. Telethonin and other new proteins of the Z-disc of skeletal muscle. IUBMB Life 51:275-82 (2001) doi:10.1080/152165401317190761
Zou P et al. Solution scattering suggests cross-linking function of telethonin in the complex with titin. J Biol Chem 278:2636-44 (2003) doi:10.1074/jbc.M210217200
